Receptor tyrosine-protein kinase erbB-2

Organism: Homo sapiens
Cofactors: Calcium, Magnesium

Subunits
EGFR protein (UniProt Q504U8), EC 2.7.10.1. Epidermal growth factor receptor
Receptor tyrosine-protein kinase erbB-3 (ERBB3, UniProt P21860), EC 2.7.10.1. Binds and is activated by neuregulins and NTAK
Receptor tyrosine-protein kinase erbB-4 (ERBB4, UniProt Q15303), EC 2.7.10.1. Specifically binds and is activated by neuregulins, NRG- 2, NRG-3, heparin-binding EGF-like growth factor, betacellulin and NTAK. Interaction with these factors induces cell differentiation. Not activated by EGF, TGF-A, and amphiregulin. The C-terminal fragment (CTF) of isoform JMA-A CYT-2 (containing E4ICD2) can stimulate transcription in the presence of YAP1. ERBB4 intracellular domain is involved in the regulation of cell growth. Conflicting reports are likely due at least in part to the opposing effects of the isoform-specific and nuclear-translocated ERBB4 intracellular domains (E4ICD1 and E4ICD2). Overexpression studies in epithelium show growth inhibition using E4ICD1 and increased proliferation using E4ICD2. E4ICD2 has greater in vitro kinase activity than E4ICD1. The kinase activity is required for the nuclear translocation of E4ICD2

Reactions catalysed
PIP(18:1(9Z)/16:0) + Adenosine triphosphate => PIP2(16:0/18:1(9Z)) + Adenosine diphosphate

Regulation
Receptor tyrosine-protein kinase erbB-2 activates (+) Pro-neuregulin-2, membrane-bound isoform
Disintegrin and metalloproteinase domain-containing protein 17 activates (+) Receptor tyrosine-protein kinase erbB-2
Presenilin-1 activates (+) Receptor tyrosine-protein kinase erbB-2
Receptor tyrosine-protein kinase erbB-2 activates (+) Receptor tyrosine-protein kinase erbB-2
Receptor tyrosine-protein kinase erbB-2 activates (+) Protein kinase C